Ins-6 upregulation during dauer exit
Sensory integration of food availability and population density during the diapause exit decision involves insulin-like signaling in Caenorhabditis elegans. Mark G Zhang, et al. bioRxiv. 2024 Mar 25:2024.03.20.586022. PMC10996498, F7

In each ASJ neuron, GPCRs specific to food signals trigger a G-protein signaling pathway that activates the transmembrane guanylyl cyclase DAF-11 to increase cGMP production. GPCRs specific to pheromone (including the ascarosides ascr#8 and ascr#2) inhibit this activation. cGMP activates cGMP-dependent transcription pathways such as through the cGMP-dependent kinase EGL-4/PKG while also increasing calcium influx through CNG-gated channels such as TAX-2/TAX-4. The resulting calcium increase can both activate calcium-dependent transcription (such as through CMK-1/CaM-Kinase) and promote secretion of neuropeptides, which may include INS-6, in a process dependent on UNC-31/CAPS. Once secreted, these neuropeptides bind to receptors on the same ASJ and/or the other ASJ neuron and, upon reaching a certain threshold, triggers an autoregulatory positive feedback loop that further increases production and secretion of INS-6 from the ASJs. This positive feedback promotes commitment to exit the dauer state by causing an irreversible buildup of INS-6 production and secretion. INS-6 then signals to downstream tissues that execute the relevant dauer exit gene programs.

Possible Homo sapiens genes, matched automatically to the figure's text: FZD4, NMUR1, LPAR3, LGR6, MRGPRX3, MRGPRX4, GPR151, OXER1, GPRC6A, MRGPRX1, VN1R17P, GPR166P, GRM1, GRM2, GRM3, GRM4, GRM5, GRM6, GRM7, GRM8, CASR, GABBR1, GABBR2, GPR156, GPR158, GPR179, GPRC5A, GPRC5B, GPRC5C, GPRC5D, MTG1, ARSJ, GNAO1, GNAI1, GNAI2, GNAI3, GNAT1, GNAT2, GNAT3, GNAZ, GNAS, GNAL, GNAQ, GNA11, GNA14, GNA15, GNA12, GNA13, PRKG1, CALM1, CALM2, CALM3, KRIT1, CAMKMT, ADCYAP1, ADM, ADM2, AGRP, AGT, APLN, AVP, CALCA, CALCB, CCK, CHGA, CRH, GAL, GALP, GAST, GHRH, GHRL, GIP, GRP, HCRT, IAPP, IGF1, IGF2, INS, KISS1, KNG1, LEP, MLN, NMS, NMU, NPB, NPFF, NPS, NPVF, NPW, NPY, NTS, OXT, PDYN, PENK, PMCH, PNOC, POMC, PPY, PRL, PRLH, PTHLH, PYY, RLN1, RLN2, RLN3, SCT, SST, TRH, UCN, UCN2, UCN3, UTS2, VIP, NPPA, NPPB, NPPC, EDN1, EDN2, EDN3, TAC1, TAC3, TAC4, GNRH1, GNRH2
